Biallelic CFAP61 variants cause male infertility in humans and mice with severe oligoasthenoteratozoospermia (mouse)
Organism: Mus musculus
Type: Gene Ontology causal activity model
Gene products: Cfap61

Activities:
1. activity of Cfap61 [PMID 35387802]
   is causally upstream of or within step 2 (sperm flagellum assembly) [PMID 35387802]
2. sperm flagellum assembly
   is causally upstream of or within flagellated sperm motility [PMID 35387802]
Other statements:
- Cfap61 (located in axoneme (part of sperm flagellum)) [PMID 35387802]